MNXR115558: monosaccharide-transporting ATPase

Reaction: monosaccharide [side 1] + H(+) [side 1] + ADP [side 1] + phosphate [side 1] = monosaccharide [side 2] + ATP [side 1] + H2O [side 1]
Mass and charge balanced. Transport between compartments.
Compounds:
- monosaccharide (MNXM19454; chebi:35381)
- H(+) (MNXM1; mnx:PROTON), H, charge 1, SMILES [H+]
- ADP (MNXM40333; chebi:456216), C10H12N5O10P2, charge -3, SMILES NC1=NC=NC2=C1N=CN2[C@@H]1O[C@H](COP(=O)([O-])OP(=O)([O-])[O-])[C@@H](O)[C@H]1O
- phosphate (MNXM9; chebi:43474), HO4P, charge -2, SMILES [H]OP(=O)([O-])[O-]
- ATP (MNXM3; chebi:30616), C10H12N5O13P3, charge -4, SMILES NC1=NC=NC2=C1N=CN2[C@@H]1O[C@H](COP(=O)([O-])OP(=O)([O-])OP(=O)([O-])[O-])[C@@H](O)[C@H]1O
- H2O (WATER; mnx:WATER), H2O, charge 0, SMILES [H]O[H]
EC numbers: 3.6.3.17 (Transferred entry: 7.5.2.8); 7.5.2

The same reaction in each source database:
- MetaCyc 3.6.3.17-RXN: ATP [inside] + a monosaccharide [outside] + H2O [inside] => ADP [inside] + a monosaccharide [inside] + phosphate [inside]
- ModelSEED rxn18357 (monosaccharide-transporting ATPase; 3.6.3.17-RXN.ce; ATP phosphohydrolase (monosaccharide-importing)): H2O [inside] + ATP [inside] + Monosaccharides [outside] = ADP [inside] + Phosphate [inside] + H+ [inside] + Monosaccharides [inside]
